Relations of Homo sapiens OR13F1 in Comparative Toxicogenomics Database, through Pathway Commons

OR13F1 is affected by benzo[a]pyrene [PMID 27901495]; bisphenol A [PMID 29275510]; disodium selenite [PMID 18175754].